Function of Parkin
Post-translational modification of Parkin and its research progress in cancer. Dan Ding, et al. Cancer Commun (Lond). 2019;39:77. PMC6873554, F2

Function of Parkin. a Proteasome degradation pathway. b Pathway of PINK1 activation of Parkin leading to autophagy of depolarized mitochondria. c Degradation pathway of unfolded or misfolded proteins. ub ubiquitin, OMM outer mitochondrial membrane, P phosphorylation, CCCP carbonyl cyanide 3-chlorophenylhydrazone
